Pathway: glycine biosynthesis
Organism: Clavibacter michiganensis subsp. michiganensis (strain NCPPB 382)

Class: Amino-acid biosynthesis

Sub-pathway: glycine from L-serine
Step 1 of 1: Serine hydroxymethyltransferase, gene glyA (CMM_2522), UniProt A5CU18, EC 2.1.2.1
  (6R)-5,10-methylene-5,6,7,8-tetrahydrofolate + glycine + H2O = (6S)-5,6,7,8-tetrahydrofolate + L-serine [RHEA:15481]
  Cofactors: pyridoxal 5'-phosphate
  Location: Cytoplasm
  Function: Catalyzes the reversible interconversion of serine and glycine with tetrahydrofolate (THF) serving as the one-carbon carrier. This reaction serves as the major source of one-carbon groups required for the biosynthesis of purines, thymidylate, methionine, and other important biomolecules. Also exhibits THF-independent aldolase activity toward beta-hydroxyamino acids, producing glycine and aldehydes, via a retro-aldol mechanism.
  Evidence for the pathway: by sequence model
